EC 3.5.1.11, penicillin amidase (SABIO-RK enzyme)
Other names: penicillin amidohydrolase; penicillin acylase; benzylpenicillin acylase; novozym 217; semacylase; alpha-acylamino-beta-lactam acylhydrolase; ampicillin acylase
Class: Hydrolases > Acting on carbon-nitrogen bonds, other than peptide bonds > In linear amides

Reactions measured:
- H2O + Penicillin <-> Carboxylate + 6-Aminopenicillanate
- H2O + 2-Phenylacetamide <-> NH3 + Phenylacetic acid
- H2O + Penicillin G <-> 2-Phenyl acetate + 6-Aminopenicillanate
- H2O + 2-Nitro-5-[(Phenylacetyl)amino]benzoic acid <-> Phenylacetic acid + 5-Amino-2-nitrobenzoic acid
- H2O + D-Phenylglycine amide <-> NH3 + D-Phenylglycine
- H2O + Ampicillin <-> 6-Aminopenicillanate + D-Phenylglycine
- H2O + D-Phenylglycine methyl ester <-> Methanol + D-Phenylglycine
- H2O + Cefadroxil <-> D-4-Hydroxyphenylglycine + 7-Desacetoxycephalosporanic acid
- H2O + Amoxicillin <-> 6-Aminopenicillanate + D-4-Hydroxyphenylglycine
- H2O + Cephalexin <-> 7-Desacetoxycephalosporanic acid + D-Phenylglycine
- H2O + D-4-Hydroxyphenylglycine amide <-> NH3 + D-4-Hydroxyphenylglycine
- H2O + D-4-Hydroxyphenylglycine methyl ester <-> Methanol + D-4-Hydroxyphenylglycine
- H2O + Methyl 2-phenylacetate <-> Methanol + Phenylacetic acid
- H2O + p-Nitrophenyl phenylacetate <-> 2-Phenyl acetate + p-Nitrophenol
- H2O + D-(-)-alpha-Aminophenylacetic acid 4-nitroanilide <-> 4-Nitroaniline + 2-Amino-2-phenylacetate
- H2O + Benzylpenicilloic acid <-> 2-Phenyl acetate + 6-Aminopenicilloic acid
- H2O + Ampicillin <-> 6-Aminopenicillanate + 2-Amino-2-phenylacetate
- H2O + Phenylacetylglycine <-> Glycine + 2-Phenyl acetate
- H2O + Cephalexin <-> 3-Methyl-7-amino-8-oxo-5-thia-1-azabicyclo[4.2.0]oct-2-ene-2-carboxylic acid + 2-Amino-2-phenylacetate
- H2O + Cephaloridine <-> Thien-2-ylacetate + 7-Amino-8-oxo-3-(pyridin-1-ium-1-ylmethyl)-5-thia-1-azabicyclo[4.2.0]oct-2-ene-2-carboxylate
- H2O + Cephalothin <-> Thien-2-ylacetate + 7-Aminocephalosporanic acid
- H2O + Phenylacetate 4-nitroanilide <-> 2-Phenyl acetate + 4-Nitroaniline
- H2O + Phenylacetyl-7-aminodeacetoxy cephalosporanic acid <-> 2-Phenyl acetate + 7-Aminodeacetoxy cephalosporanic acid
- H2O + Ethyl 2-phenylacetate <-> Ethanol + 2-Phenyl acetate